NCF1C (neutrophil cytosolic factor 1C pseudogene)
Signalling relations curated in SPIKE. Organism: Homo sapiens.

Interacts with: CSNK2B (IP) [PMID 16713569]; AKT1 (IP) [PMID 16189514]; TRIM9 (IP) [PMID 16189514]; CYBA (IP) [PMID 16189514]; ACTB (IP) [PMID 16189514]; NCF2 (IP) [PMID 16189514]; TRAF4 (IP) [PMID 16189514]